Relations of Homo sapiens AFDN in Comparative Toxicogenomics Database, through Pathway Commons
This database curates links between chemicals and genes. Its gene-to-gene pairs are inferred by rule, often only because both genes are linked to the same chemical, so the cited papers may not show a direct effect.

AFDN has its expression controlled by NOG [PMID 27188386].
AFDN has its state changed by AQP7 [PMID 11972053, 32406909]; AQP9 [PMID 11972053, 19341753, 32406909]; AS3MT [PMID 28537708, 32406909]; CTSL [PMID 23968587, 32406909]; GSTO1 [PMID 16930657, 32406909]; OGA; PNP [PMID 12928150, 19248796, 32406909]; SLCO1B1 [PMID 16479312, 32406909].
AFDN is affected by 2,2',4,4'-Tetrabromodiphenyl ether [PMID 31675489]; 2,3,7,8-tetrachlorodibenzodioxine [PMID 19933214, 23152189]; 2,4,6-tribromophenol [PMID 31675489]; 2,4-dibromophenyl 2,4,6-tribromophenyl ether [PMID 31675489]; 3,3',5,5'-tetrabromobisphenol A [PMID 31675489]; Arsenic [PMID 25304211]; Arsenic Trioxide [PMID 15894607]; FR900359 [PMID 37730182]; acrolein [PMID 32699268]; aflatoxin B1 [PMID 27153756]; all-trans-retinoic acid [PMID 15894607]; alpha-pinene [PMID 32699268]; aristolochic acid A [PMID 33212167]; arsenite(3-) [PMID 32406909]; benzo[a]pyrene [PMID 21839799, 26238291, 27901495]; benzo[a]pyrene diol epoxide I [PMID 20382639]; bisphenol A [PMID 31675489, 33376534, 37567409]; cadmium dichloride [PMID 25851441]; caffeine [PMID 35688186]; calcitriol [PMID 26485663]; copper(II) sulfate [PMID 19549813]; cyclosporin A [PMID 25562108]; decabromodiphenyl ether [PMID 31675489]; dorsomorphin [PMID 27188386]; entinostat [PMID 26272509, 27188386].
AFDN is affected by enzyme inhibitor [PMID 23301498]; ethyl methanesulfonate [PMID 23649840]; formaldehyde [PMID 23649840]; genistein [PMID 16705744, 32186404]; ivermectin [PMID 32959892]; ozone [PMID 32699268]; ribonucleotide; rofecoxib [PMID 17070997]; sodium arsenite [PMID 29301061]; sunitinib [PMID 31533062]; trichostatin A [PMID 24935251, 26272509, 27188386, 28542535]; valproic acid [PMID 28001369, 29154799]; volatile organic compound [PMID 32699268]; zinc sulfate [PMID 16330358].
AFDN is in a complex with G3BP1.